1-hexadecanoyl-2-(4Z,7Z,10Z,13Z,16Z,19Z-docosahexaenoyl)-sn-glycero-3-phosphoethanolamine + L-serine = 1-hexadecanoyl-2-(4Z,7Z,10Z,13Z,16Z,19Z-docosahexaenoyl)-sn-glycero-3-phosphoserine + ethanolamine
Rhea reaction RHEA:41488

Participants:
- 1-hexadecanoyl-2-(4Z,7Z,10Z,13Z,16Z,19Z-docosahexaenoyl)-sn-glycero-3-phosphoethanolamine [1-hexadecanoyl-2-(4Z,7Z,10Z,13Z,16Z,19Z-docosahexaenoyl)-sn-glycero-3-phosphoethanolamine zwitterion]: CHEBI:78261; formula C43H74NO8P, charge 0; SMILES CC/C=C\C/C=C\C/C=C\C/C=C\C/C=C\C/C=C\CCC(=O)O[C@H](COC(=O)CCCCCCCCCCCCCCC)COP(=O)([O-])OCC[NH3+]
- L-serine [L-serine zwitterion]: CHEBI:33384; formula C3H7NO3, charge 0; SMILES [NH3+][C@@H](CO)C(=O)[O-]
- 1-hexadecanoyl-2-(4Z,7Z,10Z,13Z,16Z,19Z-docosahexaenoyl)-sn-glycero-3-phosphoserine [1-hexadecanoyl-2-(4Z,7Z,10Z,13Z,16Z,19Z-docosahexaenoyl)-sn-glycero-3-phosphoserine(1−)]: CHEBI:78262; formula C44H73NO10P, charge -1; SMILES CC/C=C\C/C=C\C/C=C\C/C=C\C/C=C\C/C=C\CCC(=O)O[C@H](COC(=O)CCCCCCCCCCCCCCC)COP(=O)([O-])OC[C@H]([NH3+])C(=O)[O-]
- ethanolamine [ethanolaminium(1+)]: CHEBI:57603; formula C2H8NO, charge 1; SMILES [NH3+]CCO
Reaction SMILES (left to right): CC/C=C\C/C=C\C/C=C\C/C=C\C/C=C\C/C=C\CCC(=O)O[C@H](COC(=O)CCCCCCCCCCCCCCC)COP(=O)([O-])OCC[NH3+].[NH3+][C@@H](CO)C(=O)[O-]>>CC/C=C\C/C=C\C/C=C\C/C=C\C/C=C\C/C=C\CCC(=O)O[C@H](COC(=O)CCCCCCCCCCCCCCC)COP(=O)([O-])OC[C@H]([NH3+])C(=O)[O-].[NH3+]CCO
Status: approved, chemically balanced.

Enzymes curated in Swiss-Prot (7 proteins, 7 organisms):
- Mus musculus (Mouse): Ptdss2, Phosphatidylserine synthase 2 (Q9Z1X2; physiological direction left-to-right; experimental; PMID:23071296)
- Cricetulus griseus (Chinese hamster) (Cricetulus barabensis griseus): PTDSS2, Phosphatidylserine synthase 2 (O08888; physiological direction left-to-right; by similarity)
- Danio rerio (Zebrafish) (Brachydanio rerio): ptdss2, Phosphatidylserine synthase 2 (E7EY42; physiological direction left-to-right; by similarity)
- Gallus gallus (Chicken): PTDSS1, Phosphatidylserine synthase 2 (E1BYA3; physiological direction left-to-right; by similarity)
- Homo sapiens (Human): PTDSS2, Phosphatidylserine synthase 2 (Q9BVG9; physiological direction left-to-right; by similarity)
- Rattus norvegicus (Rat): Ptdss2, Phosphatidylserine synthase 2 (B2GV22; physiological direction left-to-right; by similarity)
- Xenopus tropicalis (Western clawed frog) (Silurana tropicalis): ptdss2, Phosphatidylserine synthase 2 (Q08D11; physiological direction left-to-right; by similarity)

Literature: PMID:23071296
